A compound

Properties:
* Formula: C6H11OSR

Reactions:
* this compound + NAD+ <=> trans-Hex-2-enoyl-[acp] + NADH + H+ (R04955, EC 1.3.1.9, 2.3.1.-)
* this compound + NADP+ <=> trans-Hex-2-enoyl-[acp] + NADPH + H+ (R04956, EC 1.3.1.10, 1.3.1.104)
* this compound + Malonyl-[acyl-carrier protein] <=> 3-Oxooctanoyl-[acp] + CO2 + Acyl-carrier protein (R04957, EC 2.3.1.179, 2.3.1.41)
* 7 Malonyl-CoA + this compound <=> 7 CoA + Norsolorinic acid anthrone + Acyl-carrier protein + 7 CO2 + 2 H2O (R10239, EC 2.3.1.221)

Pathways:
* Fatty acid biosynthesis (map00061)
* Metabolic pathways (map01100)
* Fatty acid metabolism (map01212)

Modules:
* Fatty acid biosynthesis, elongation (M00083)

Classification:
* Lipids > FA  Fatty acyls > FA07 Fatty esters > FA0706 Fatty acyl ACPs

Name of this compound: Hexanoyl-[acp]
KEGG compound C05749
Also called: Hexanoyl-[acyl-carrier protein]

Comment:
* Generic compound in reaction hierarchy

Cross-references:
* PubChem: 8044
* ChEBI: 5704
* LIPIDMAPS: LMFA07060039
